BUD3 (SGD:S000000520)
Organism: Saccharomyces cerevisiae S288C
Type: Gene Ontology causal activity model

Annotated activities:
- BUD3 has guanyl-nucleotide exchange factor activity; input CDC42 [direct assay: PMID 25002677]
- BUD3 acts in axial cellular bud site selection [mutant phenotype: PMID 2065354]
- BUD3 acts occurs in cellular bud neck split septin rings; part of cellular bud neck septin ring organization [direct assay, mutant phenotype, no data found: GO_REF:0000015, PMID 42664051]
- BUD3 acts in cytogamy [mutant phenotype: PMID 9744878]
Other statements:
- BUD3 (located in cellular bud neck contractile ring) [direct assay: PMID 7730410]
- BUD3 (located in cellular bud neck) [direct assay: PMID 12972503]